NiaR - Clostridia-3
Clostridia-3, RegPrecise 3

Biological process: NAD biosynthesis
Effector: Niacin
Regulator family: NiaR
Regulator type: Transcription factor
Regulation mode: repressor
Genomes: Dorea formicigenerans ATCC 27755 (3 genes); Dorea longicatena DSM 13814 (4 genes); Clostridium scindens ATCC 35704 (5 genes); Ruminococcus gnavus ATCC 29149 (4 genes); Clostridium bolteae ATCC BAA-613 (4 genes); Ruminococcus lactaris ATCC 29176 (4 genes); Bryantella formatexigens DSM 14469 (1 genes); Bacteroides pectinophilus ATCC 43243 (1 genes); Clostridium nexile DSM 1787 (5 genes); Eubacterium rectale ATCC 33656 (4 genes); Eubacterium eligens ATCC 27750 (4 genes); Roseburia intestinalis L1-82 (1 genes); Blautia hansenii DSM 20583 (2 genes)
Most common sites: ACTTACTGTCTTGTCACATGTA, AACAATTGTCTTGTCACATGTA, GACATGTGACAAGACACATGTA, CTTATCTGTCTTGTCATATGTA, TTCAAATGACAAGACAGTTGTA, CACAACTGTCTTGTCACATGTA

Regulated gene orthologs, most conserved first:
- nadA (Quinolinate synthetase (EC 4.1.99.-)): 10 of 13 genomes (DORFOR_01504, CLOSCI_01553, RUMGNA_03804, CLOBOL_03914, RUMLAC_00642, CLONEX_03264, EUBREC_1033, EUBELI_01431, ROSINTL182_03917, BLAHAN_02639)
- nadB (L-aspartate oxidase (EC 1.4.3.16)): 10 of 13 genomes (DORFOR_01505, DORLON_01089, CLOSCI_01552, RUMGNA_03805, CLOBOL_03915, RUMLAC_00641, CLONEX_03263, EUBREC_1034, EUBELI_01430, BLAHAN_02638)
- nadC (Quinolinate phosphoribosyltransferase [decarboxylating] (EC 2.4.2.19)): 9 of 13 genomes (DORFOR_01506, DORLON_01088, CLOSCI_01551, RUMGNA_03806, CLOBOL_03916, RUMLAC_00640, CLONEX_03262, EUBREC_1035, EUBELI_01429)
- niaR (NAD biosynthesis transcription regulator, HTH_11 family): 8 of 13 genomes (DORLON_01087, CLOSCI_01550, RUMGNA_03807, CLOBOL_03917, RUMLAC_00639, CLONEX_03261, EUBREC_1036, EUBELI_01428)
- niaY (Predicted nicotinate-regulated transporter NiaY): 5 of 13 genomes (DORLON_02159, CLOSCI_02252, BRYFOR_01996, BACPEC_00421, CLONEX_03876)
